# ALK1

Organism: Saccharomyces cerevisiae
Source: iPTMnet
Note: the organism is that of the substrates

Substrates (phosphorylation sites) (1):
- TPO2 (spermine transporter): S50 (PhosphoGRID); T43 (PhosphoGRID); T45 (PhosphoGRID); PMID 17330950, 17563356, 18407956, 19779198, 21177495, 11875433
